Caption: Typical biosynthetic pathway of lasso peptides.
Paper: Unusual Post-Translational Modifications in the Biosynthesis of Lasso Peptides. Yuwei Duan, et al. Int J Mol Sci. 2022 Jul;23(13):7231. PMC9266682, F1
Pathway figure: Unusual Post-Translational Modifications in the Biosynthesis of Lasso Peptides
